Organism: Vibrio cholerae serotype O1 (strain ATCC 39541 / Classical Ogawa 395 / O395)

Sub-pathway: GMP from guanine
Step 1 of 1: Xanthine-guanine phosphoribosyltransferase, gene gpt (VC0395_A1867), UniProt A5F5Y8, EC 2.4.2.-, 2.4.2.22
  guanine + 5-phospho-alpha-D-ribose 1-diphosphate => GMP + diphosphate [RHEA:25424]
  xanthine + 5-phospho-alpha-D-ribose 1-diphosphate => XMP + diphosphate [RHEA:10800]
  hypoxanthine + 5-phospho-alpha-D-ribose 1-diphosphate => IMP + diphosphate [RHEA:17973]
  Cofactors: Mg(2+)
  Location: Cell inner membrane; Peripheral membrane protein
  Evidence for the pathway: by sequence model

Pathway: GMP biosynthesis via salvage pathway (purine metabolism) in Vibrio cholerae serotype O1 (strain ATCC 39541 / Classical Ogawa 395 / O395).
